Reaction catalysed:
- [glutaredoxin]-dithiol + arsenate + glutathione + H(+) = glutathionyl-S-S-[glutaredoxin] + arsenite + H2O
Rhea reactions: [glutaredoxin]-dithiol + arsenate + glutathione + H(+) = glutathionyl-S-S-[glutaredoxin] + arsenite + H2O (RHEA:22016)

Swiss-Prot proteins (19 in 13 organisms):
- Acidiphilium multivorum (strain DSM 11245 / JCM 8867 / NBRC 100883 / AIU 301): arsC (O50595)
- Arabidopsis thaliana (Mouse-ear cress): CDC25 (Q8GY31), HAC1 (Q8RUD6)
- Escherichia coli: arsC (P08692), arsC (P52147)
- Escherichia coli (strain K12): yfjU (P0CF87), arsC (P0AB96)
- Haemophilus influenzae (strain ATCC 51907 / DSM 11121 / KW20 / Rd): arsC (P44589)
- Neisseria gonorrhoeae: arsC (P95354)
- Neisseria meningitidis serogroup A / serotype 4A (strain DSM 15465 / Z2491): arsC (P63621)
- Neisseria meningitidis serogroup B (strain ATCC BAA-335 / MC58): arsC (P63622)
- Oryza sativa subsp. japonica (Rice): ACR2.1 (Q336V5), ACR2.2 (Q10SX6)
- Rhizobium meliloti (strain 1021) (Ensifer meliloti) (Sinorhizobium meliloti): arsC (Q92R44)
- Shigella flexneri: arsC (P0AB97)
- Synechocystis sp. (strain ATCC 27184 / PCC 6803 / Kazusa): arsC (P74313), arsI1 (Q6ZEM6), arsI2 (Q6YRW7)
- Yersinia enterocolitica: arsC (P74984)

This is EC 1.20.4.1, arsenate reductase (glutathione/glutaredoxin).
Other names: arsenate reductase (glutaredoxin)
Class: Oxidoreductases (EC 1.-.-.-) > Acting on phosphorus or arsenic in donors (EC 1.20.-.-) > With disulfide as acceptor (EC 1.20.4.-)
Comments:
- The enzyme is part of a system for detoxifying arsenate.
- The substrate binds to a catalytic cysteine residue, forming a covalent thiolate--As(V) intermediate.
- A tertiary intermediate is then formed between the arsenic, the enzyme's cysteine, and a glutathione cysteine.
- This intermediate is reduced by glutaredoxin, which forms a dithiol with the glutathione, leading to the dissociation of arsenite.
- Thus reduction of As(V) is mediated by three cysteine residues: one in ArsC, one in glutathione, and one in glutaredoxin.
- Although the arsenite formed is more toxic than arsenate, it can be extruded from some bacteria by EC 7.3.2.7; in other organisms, arsenite can be methylated by EC 2.1.1.137 in a pathway that produces non-toxic organoarsenical compounds; cf. EC 1.20.4.4.
- Formerly EC 1.97.1.5.
